MNXR151570: flavanone,NADPH:oxygen oxidoreductase

Reaction: luteolin (MNXM1086) + 2 H(+) (MNXM1) + 2 O2 (MNXM735438) + 2 NADPH (MNXM738702) = myricetin (MNXM1936) + 2 NADP(+) (MNXM5) + 2 H2O (WATER)
Mass and charge balanced.
Compounds:
- luteolin (MNXM1086; chebi:57545), C15H9O6, charge -1, SMILES O=C1C=C(C2=CC(O)=C(O)C=C2)OC2=CC([O-])=CC(O)=C12
- H(+) (MNXM1; mnx:PROTON), H, charge 1, SMILES [H+]
- O2 (MNXM735438; chebi:15379), O2, charge 0, SMILES O=O
- NADPH (MNXM738702; chebi:57783), C21H26N7O17P3, charge -4, SMILES NC(=O)C1=CN([C@@H]2O[C@H](COP(=O)([O-])OP(=O)([O-])OC[C@H]3O[C@@H](N4C=NC5=C4N=CN=C5N)[C@H](OP(=O)([O-])[O-])[C@@H]3O)[C@@H](O)[C@H]2O)C=CC1
- myricetin (MNXM1936; chebi:58395), C15H9O8, charge -1, SMILES O=C1C([O-])=C(C2=CC(O)=C(O)C(O)=C2)OC2=C1C(O)=CC(O)=C2
- NADP(+) (MNXM5; chebi:58349), C21H25N7O17P3, charge -3, SMILES NC(=O)C1=CC=C[N+]([C@@H]2O[C@H](COP(=O)([O-])OP(=O)([O-])OC[C@H]3O[C@@H](N4C=NC5=C4N=CN=C5N)[C@H](OP(=O)([O-])[O-])[C@@H]3O)[C@@H](O)[C@H]2O)=C1
- H2O (WATER; mnx:WATER), H2O, charge 0, SMILES [H]O[H]
EC numbers: 1.14.13.88 (Transferred entry: 1.14.14.81)

The same reaction in each source database:
- ModelSEED rxn07115 (flavanone,NADPH:oxygen oxidoreductase; R06557): 2 NADPH + 2 O2 + 2 H+ + Luteolin = 2 H2O + 2 NADP + Myricetin
